AMP biosynthesis via de novo pathway in Campylobacter concisus (strain 13826)

Class: Purine metabolism

Sub-pathway: AMP from IMP
Step 1 of 2: Adenylosuccinate synthetase, gene purA (Ccon26_17140), UniProt A7ZFJ4, EC 6.3.4.4
  IMP + L-aspartate + GTP = N(6)-(1,2-dicarboxyethyl)-AMP + GDP + phosphate + 2 H(+) [RHEA:15753]
  Cofactors: Mg(2+)
  Location: Cytoplasm
  Function: Plays an important role in the de novo pathway of purine nucleotide biosynthesis. Catalyzes the first committed step in the biosynthesis of AMP from IMP.
  Evidence for the pathway: by sequence model
